Curated lipid reactions of one Homo sapiens enzyme (SwissLipids):

1. Ceramide (d18:1(4E)) + 1,2-diacyl-sn-glycero-3-phosphocholine => 1,2-diacyl-sn-glycerol + Sphingomyelin (d18:1(4E)) (RHEA:18766)
2. 1,2-diacyl-sn-glycero-3-phosphoethanolamine + N-(hexadecanoyl)-sphinganine => 1,2-diacyl-sn-glycerol + N-hexadecanoyl-sphinganine-1-phosphoethanolamine (RHEA:42129)
3. 1,2-diacyl-sn-glycero-3-phosphocholine + N-(hexadecanoyl)-4-hydroxysphinganine => N-(hexadecanoyl)-4-hydroxysphinganine-1-phosphocholine + 1,2-diacyl-sn-glycerol (RHEA:42141)
4. 1,2-diacyl-sn-glycero-3-phosphoethanolamine + N-(hexadecanoyl)-4-hydroxysphinganine => 1,2-diacyl-sn-glycerol + N-hexadecanoyl-4-hydroxysphinganine-1-phosphoethanolamine (RHEA:42145)
5. 1-(9Z-octadecenoyl)-2-acyl-sn-3-glycerol + Sphingomyelin (d18:1(4E)) => 1-(9Z-octadecenoyl)-2-acyl-sn-glycero-3-phosphocholine + Ceramide (d18:1(4E)) (RHEA:43321)
6. 1,2-dihexadecanoyl-sn-glycero-3-phosphocholine + Ceramide (d18:1(4E)) => Sphingomyelin (d18:1(4E)) + 1,2-dihexadecanoyl-sn-glycerol (RHEA:43325)
7. 1,2-diacyl-sn-glycero-3-phosphocholine + N-(hexadecanoyl)-sphinganine => 1,2-diacyl-sn-glycerol + N-(hexadecanoyl)-sphinganine-1-phosphocholine (RHEA:41797)

Name of this entry: SGMS2 (Phosphatidylcholine:ceramide cholinephosphotransferase 2, Q8NHU3), Homo sapiens.